Arylamine N-acetyltransferase (gene NAT1, UniProt Q400J6, HMDBP09147, locus 8p22); also called SubName: Arylamine N-acetyltransferase 1, SubName: Arylamine N-acetyltrasnferase 1

Organism: Homo sapiens
Type: enzyme
General function: Involved in acetyltransferase activity
Domains: Acetyltransf_2 (PF00797)

Associated metabolites
Aniline; 3-Aminosalicylic acid

Gene Ontology
Function: catalytic activity; transferase activity; transferase activity, transferring acyl groups; transferase activity, transferring acyl groups other than amino-acyl groups; acyltransferase activity; acetyltransferase activity
Process: metabolic process